Organism: Homo sapiens

Receptors in cell-cell communication lists:
LRP1 (Prolow-density lipoprotein receptor-related protein 1): listed by Baccin 2019 (via LIANA), CellTalkDB, Cellinker (via LIANA), ConnectomeDB2025, EMBRACE (via LIANA), LIANA consensus, LRdb, NicheNet v1, NicheNet v2, OmniPath ligrecextra, Ramilowski 2015, connectomeDB2020, iTALK; secreted ligand; literature supported; stimulation; PMID 10514495, 32694578
F12 (Coagulation factor XII): listed by NicheNet v2
F2R (Proteinase-activated receptor 1): listed by Pavlicev 2017
ITGAM (Integrin alpha-M): listed by NicheNet v1; predicted

Ligand: MMP13
Protein name: Collagenase 3